Possible Homo sapiens genes, matched automatically to the figure's text: MAVS, TBK1, RNF20, IRF7

Caption: A model of RNF20 demonstrates dual regulation of the chicken MDA5-IFN-β signaling pathway by targeting chMDA5 (created using Figdraw). When the RLR signaling pathway is inactive, RNF20 maintains chMDA5 transcription in the nucleus. Upon viral infection, the RLR signaling pathway is activated, causing RNF20 to translocate from the nucleus to the cytoplasm. In the cytoplasm, RNF20 interacts with chMDA5, catalyzing its K27 and K48-linked polyubiquitination, leading to chMDA5 degradation
Paper: RNF20 dual regulation of MDA5 signaling to maintain immune homeostasis in chickens. Jie Wang, et al. J Virol. 2025 Mar;99(3). PMC11915864, F9
Pathway figure: RNF20 demonstrates dual regulation of the chicken MDA5-IFNB signaling pathway by targeting chMDA5 (created using Figdraw)
